Pathway figure: The Hippo pathway in the pathogenesis of tissue fibrosis
Paper: Role of the Hippo Pathway in Fibrosis and Cancer. Cho-Long Kim, et al. Cells. 2019 May;8(5):468. PMC6562634, F1
Text mining of the figure suggests these Homo sapiens genes: NPHP4, LATS1, LATS2, TTF1, SNAI2, INHBA, FJX1, ACTA2, IHH, SMAD2, SMAD7, FN1

Caption: The role of the Hippo pathway in the pathogenesis of tissue fibrosis. In normal cells, YAP/TAZ are phosphorylated and localized in the cytoplasm, leading to their inactivation. However, in many pathological situations, YAP/TAZ localize to the nucleus, and up-regulate their target genes to remodel the ECM. This action leads to tissue fibrosis. (a) In respiratory epithelial cells, binding YAP/TAZ with TTF-1 synergistically activates the expression of target genes, including SP-C, CTGF, and PAI-1. Also, active fibroblasts promote matrix synthesis via YAP/TAZ that are critical to the induction of profibrotic genes, such as CTGF and PAI-1, in the development of lung fibrosis. (b) NPHP4, by interacting with LATS1/2, promotes YAP/TAZ transcriptional activity. In contrast, NPHP9, another NPH proteins (NPHPs), directly interacts with YAP/TAZ and induces its nuclear localization to regulate a subset of target genes involved in renal fibrosis. (c) YAP/TAZ-mediated Indian hedgehog (Ihh) gene induction, which increases transcriptional reprogramming by modulating profibrotic gene expression in HSCs. In response to Ihh and TGF-β, HSCs transdifferentiate into the ECM-producing myofibroblasts. (d) YAP/TAZ are mainly localized with the nucleus, resulting in the profibrotic gene expression in dermal fibrolasts. See text for further details. The red spheres indicate the phosphorylation of YAP/TAZ by kinase.
